S-ubiquitinyl-UCP-RBR-E3-L-cysteine (cpd36826) in ModelSEED biochemistry

formula C5H9N2O2R3S, charge 2; SMILES *[NH2+]CC(=O)SC[C@H]([NH2+]*)C(*)=O

Synonyms: an [RBR-type E3 ubiquitin transferase]-S-ubiquitinyl-L-cysteine

MetaCyc S-ubiquitinyl-UCP-RBR-E3-L-cysteine

Formed in:
- S-ubiquitinyl-UCP-E2-L-cysteine <=> S-ubiquitinyl-UCP-RBR-E3-L-cysteine (rxn41855)
Consumed in:
- Protein-L-lysine + S-ubiquitinyl-UCP-RBR-E3-L-cysteine <=> H+ + L-Cysteine-Desulfurases + PROTEIN-N-UBIQUITYL-LYSINE (rxn41876)